kdo2-lipid iva (cpd03586) in ModelSEED biochemistry

formula C84H148N2O37P2, charge -6, mass 1840.0; SMILES CCCCCCCCCCC[C@@H](O)CC(=O)N[C@H]1[C@H](OC[C@H]2O[C@H](OP(=O)([O-])[O-])[C@H](NC(=O)C[C@H](O)CCCCCCCCCCC)[C@@H](OC(=O)C[C@H](O)CCCCCCCCCCC)[C@@H]2O)O[C@H](CO[C@]2(C(=O)[O-])C[C@@H](O[C@]3(C(=O)[O-])C[C@@H](O)[C@@H](O)[C@@H]([C@H](O)CO)O3)[C@@H](O)[C@@H]([C@H](O)CO)O2)[C@@H](OP(=O)([O-])[O-])[C@@H]1OC(=O)C[C@H](O)CCCCCCCCCCC; InChIKey XAOLJGCZESYRFT-VHSKNIDJSA-H

Synonyms: (3-deoxy-alpha-D-manno-oct-2-ulopyranosylonate)-(2->4)-(3-deoxy-alpha-D-manno-oct-2-ulopyranosylonate)-(2->6)-2-deoxy-2-[[(3R)-3-hydroxytetradecanoyl]amino]-3-O-[(3R)-3-hydroxytetradecanoyl]-4-O-phosphono-beta-D-glucopyranosyl-(1->6)-2-deoxy-3-O-[(3R)-3-hydroxytetradecanoyl]-2-[[(3R)-3-hydroxytetradecanoyl]amino]-1-O-phosphono-alpha-D-glucopyranose; (Kdo)2-lipid IVA; (Kdo)2-lipid IVA (E. coli); Re-LPS; Di[3-deoxy-D-manno-octulosonyl]-lipid IV(A); KDO(2)-lipid IV(A); KDO2-lipid IV(A); Kdo2-lipid IV(A)

KEGG C06025, G11160; MetaCyc KDO2-LIPID-IVA; ChEBI 60365; BiGG kdo2lipid4

Formed in:
- CMP-KDO + KDO-lipid IV(A) => CMP + H+ + kdo2-lipid iva (rxn03439, EC 2.4.99.13)
- Lauroyl-KDO2-lipid IV(A) + ACP <=> kdo2-lipid iva + Dodecanoyl-ACP (rxn06865, EC 2.3.1.-, 2.3.1.241)
- H2O [inside] + ATP [inside] + kdo2-lipid iva [inside] => ADP [inside] + Phosphate [inside] + H+ [inside] + kdo2-lipid iva [outside] (rxn08760)
- kdo2-lipid iva [outside] <=> kdo2-lipid iva [inside] (rxn08761)
- ADP + H+ => kdo2-lipid iva + ADP-L-glycero-D-manno-heptose (rxn40896)
Consumed in:
- 3 H+ + kdo2-lipid iva + Hexadecenoyl-ACP <=> ACP + KDO(2)-lipid IV(A) with palmitoleoyl (rxn08417)
- kdo2-lipid iva + 2 generic acyl-acp for lipopolysaccharides <=> kdo2-lipid a + 2 ACP (rxn12332)
- CMP-KDO + kdo2-lipid iva => CMP + H+ + alpha-Kdo-(2->8)-alpha-Kdo-(2->4)-alpha-Kdo-(2->6)-lipid IVA (rxn16607, EC 2.4.99.14)
- kdo2-lipid iva + Undecaprenyl phosphate alpha-L-Ara4N <=> di-trans,poly-cis-Undecaprenyl phosphate + alpha-Kdo-(2->4)-alpha-Kdo-(2->6)-[4-P-L-Ara4N]-lipid IVA (rxn16616, EC 2.4.2.43)
- kdo2-lipid iva + Palmitoleoyl-ACPs <=> ACP + KDO2-(palmitoleoyl)-lipid IVA (rxn20500, EC 2.3.1.-, 2.3.1.242)
- CMP-KDO + kdo2-lipid iva => CMP + H+ + alpha-Kdo-(2->4)-alpha-Kdo-(2->4)-alpha-Kdo-(2->6)-lipid IVA (rxn21638, EC 2.4.99.15)
- kdo2-lipid iva + L-1-PHOSPHATIDYL-ETHANOLAMINE <=> 1,2-Diacyl-sn-glycerol + phosphatidylethanolamine-KDO2-lipidA (rxn26084, EC 2.7.8.42)
- kdo2-lipid iva + ADP-L-glycero-D-manno-heptose <=> ADP + H+ + heptosyl-Kdo2-lipid IVA (rxn26092)
- 2 H+ + kdo2-lipid iva + Dodecanoyl-ACP <=> ACP + KDO(2)-lipid IV(A) with laurate (rxn30015)
- kdo2-lipid iva + (9Z)-hexadecenoyl-[ACP] <=> ACP + KDO2-(palmitoleoyl)-lipid IVA (rxn51842)
- kdo2-lipid iva + a 1,2-diacyl-sn-glycero-3-phosphoethanolamine <=> phosphatidylethanolamine-KDO2-lipidA + a 1,2-diacyl-sn-glycerol (rxn52369)